MNXR198349: reaction in the MetaNetX namespace

Reaction: 1-hexadecanoyl-sn-glycero-3-phosphocholine [side 1] + Na(+) [side 1] = 1-hexadecanoyl-sn-glycero-3-phosphocholine [side 2] + Na(+) [side 2]
Mass and charge balanced. Transport between compartments.

The same reaction in each source database:
- Rhea 43864: 1-hexadecanoyl-sn-glycero-3-phosphocholine(in) + Na(+)(in) = 1-hexadecanoyl-sn-glycero-3-phosphocholine(out) + Na(+)(out)
